Organism: Xanthomonas campestris pv. campestris (strain B100)

Sub-pathway: CMP-3-deoxy-D-manno-octulosonate from 3-deoxy-D-manno-octulosonate and CTP
Step 1 of 1: 3-deoxy-manno-octulosonate cytidylyltransferase, gene kdsB (xcc-b100_2062), UniProt B0RSI0, EC 2.7.7.38
  3-deoxy-alpha-D-manno-oct-2-ulosonate + CTP = CMP-3-deoxy-beta-D-manno-octulosonate + diphosphate [RHEA:23448]
  Location: Cytoplasm
  Evidence for the pathway: by sequence model

Pathway: CMP-3-deoxy-D-manno-octulosonate biosynthesis (nucleotide-sugar biosynthesis) in Xanthomonas campestris pv. campestris (strain B100).
